MNXR179970: Phosphatidylcholine cholinephosphohydrolase

Reaction: Lecithin (MNXM1107699) + H2O (WATER) = phosphocholine (MNXM229) + ADP (MNXM40333) + 1,2-Diacyl-sn-glycerol (MNXM738572)
Not balanced or not checked.
Compounds:
- Lecithin (MNXM1107699; seedM:cpd11624), C10H18NO8P*2, charge 0, SMILES [*]C(=O)OCC(COP(=O)([O-])OCC[N+](C)(C)C)OC([*])=O
- H2O (WATER; mnx:WATER), H2O, charge 0, SMILES [H]O[H]
- phosphocholine (MNXM229; chebi:295975), C5H13NO4P, charge -1, SMILES C[N+](C)(C)CCOP(=O)([O-])[O-]
- ADP (MNXM40333; chebi:456216), C10H12N5O10P2, charge -3, SMILES NC1=NC=NC2=C1N=CN2[C@@H]1O[C@H](COP(=O)([O-])OP(=O)([O-])[O-])[C@@H](O)[C@H]1O
- 1,2-Diacyl-sn-glycerol (MNXM738572; seedM:cpd19004), C5H6O5*2, charge 0, SMILES [*]C(=O)OCC(CO)OC([*])=O
EC numbers: 3.1.4.3 (phospholipase C)

The same reaction in each source database:
- ModelSEED rxn31655 (Phosphatidylcholine cholinephosphohydrolase; R01312_c): H2O + Lecithin = ADP + Phosphocholine + 1,2-Diacyl-sn-glycerol
